# CPB2
Organism: Homo sapiens
Identifier: Q96IY4
Protein name: Carboxypeptidase B2

Regulation collected from pathway and interaction resources:
1. F2 (Prothrombin) activates CPB2 [HPRD, Wang; PMID 10777524]
2. Signalling regulators without a cited paper, each activates CPB2: F2R, SERPINA5 [Wang]
3. CEBPA (CCAAT/enhancer-binding protein alpha) induces transcription of CPB2 [ExTRI, JASPAR, NTNU.Curated, PAZAR, DoRothEA confidence C; PMID 12000765]
4. FOXP3 (Forkhead box protein P3) regulates transcription of CPB2 [HTRIdb; PMID 20554955]
5. HNF1A (Hepatocyte nuclear factor 1-alpha) induces transcription of CPB2 [ExTRI, GEREDB, NTNU.Curated; PMID 17593031]
6. NR3C1 (Glucocorticoid receptor) induces transcription of CPB2 [ExTRI, NTNU.Curated; PMID 12645517]
7. Small molecules without a cited paper, each acts on CPB2: 132971 [CancerDrugsDB]

Intercellular roles and location: extracellular, receptor, secreted, secreted enzyme, secreted peptidase